CD-2S-SP-Complex (cpd36412) in ModelSEED biochemistry

Synonyms: a [cysteine desulfurase]-(S-sulfanyl)2-[disordered-form scaffold protein] complex

MetaCyc CD-2S-SP-Complex

Formed in:
- S-CD-S-SP-Complex <=> CD-2S-SP-Complex (rxn43026)
Consumed in:
- 2 Fe+3 + CD-2S-SP-Complex <=> CD-SP-2Fe2S-Complex (rxn46360)